AXL2 (SGD:S000001402)
Organism: Saccharomyces cerevisiae S288C
Type: Gene Ontology causal activity model

Annotated activities:
- AXL2 has no recorded molecular function [GO_REF:0000015]
- AXL2 acts in axial cellular bud site selection [PMID 8846915]
Other statements:
- AXL2 (located in cell division site) [PMID 8846915]
- AXL2 (located in cellular bud neck septin ring) [PMID 8846915]
- AXL2 (located in cellular bud neck) [PMID 15282802]
- AXL2 (located in fungal-type vacuole) [PMID 26928762]
- AXL2 (located in incipient cellular bud site) [PMID 8846915]
- AXL2 (located in plasma membrane) [PMID 8846915]